Ions
Rattus norvegicus, Comparative Toxicogenomics Database, MeSH D007477

Effects on cell and tissue processes:
- [Cholic Acid results in increased transepithelial transport] which results in increased transport of Ions, in Colon, Intestinal Mucosa (PMID 35584729)
- [Deoxycholic Acid results in increased transepithelial transport] which results in increased transport of Ions, in Cecum, Intestinal Mucosa (PMID 35584729)
- [Deoxycholic Acid results in increased transepithelial transport] which results in increased transport of Ions, in Colon, Intestinal Mucosa (PMID 35584729)
- [Taurocholic Acid results in increased transepithelial transport] which results in increased transport of Ions, in Ileum, Intestinal Mucosa (PMID 35584729)
